Relations of Homo sapiens XPO5 in Comparative Toxicogenomics Database, through Pathway Commons
Gene-to-gene relations here were derived automatically, often by joining two papers through a shared chemical. They need not mean that one gene acts on the other.

XPO5 controls expression of MIR21 [PMID 37610061]; MIR96 [PMID 26724585].
XPO5 has its state changed by OGA.
XPO5 is affected by 17beta-estradiol [PMID 23019147, 31614463]; 2,2',4,4'-Tetrabromodiphenyl ether [PMID 31675489]; 2,4,6-tribromophenol [PMID 31675489]; 2,4-dibromophenyl 2,4,6-tribromophenyl ether [PMID 31675489]; 2-amino-14,16-dimethyloctadecan-3-ol [PMID 32044396]; 2-palmitoylglycerol [PMID 37199045]; 3,3',5,5'-tetrabromobisphenol A [PMID 31266599, 31675489]; 4-phenylbutyric acid [PMID 14583596]; acrolein [PMID 32699268]; all-trans-retinoic acid [PMID 18614847, 33167477]; alpha-pinene [PMID 32699268]; atrazine [PMID 22378314]; benzene [PMID 19162166]; benzo[a]pyrene diol epoxide I [PMID 20382639]; bisphenol A [PMID 31266599, 37567409, 37610061]; bortezomib [PMID 20977926]; butanal [PMID 26079696]; cadmium atom [PMID 23369406]; calcitriol [PMID 16847355, 18614847]; cisplatin [PMID 27594783]; cobalt dichloride [PMID 19320972]; cyclosporin A [PMID 20106945]; decabromodiphenyl ether [PMID 31675489]; dicrotophos [PMID 28302478]; enzyme inhibitor [PMID 23301498].
XPO5 is affected by ivermectin [PMID 32959892]; lead(0) [PMID 19921347]; menadione [PMID 20044591]; ozone [PMID 32699268, 35430440]; perfluorononanoic acid [PMID 32588087]; perfluorooctanoic acid [PMID 26879310]; ribonucleotide; sunitinib [PMID 31533062]; temozolomide [PMID 31758290]; urethane [PMID 28818685]; valproic acid [PMID 17292431, 25979313]; volatile organic compound [PMID 32699268].